(R)-pantothenate biosynthesis in Thermoanaerobacter sp. (strain X514)

Class: Cofactor biosynthesis

Sub-pathway: (R)-pantoate from 3-methyl-2-oxobutanoate
Step 1 of 2: 3-methyl-2-oxobutanoate hydroxymethyltransferase, gene panB (Teth514_0427), UniProt B0K365, EC 2.1.2.11
  (6R)-5,10-methylene-5,6,7,8-tetrahydrofolate + 3-methyl-2-oxobutanoate + H2O = 2-dehydropantoate + (6S)-5,6,7,8-tetrahydrofolate [RHEA:11824]
  Cofactors: Mg(2+)
  Location: Cytoplasm
  Function: Catalyzes the reversible reaction in which hydroxymethyl group from 5,10-methylenetetrahydrofolate is transferred onto alpha-ketoisovalerate to form ketopantoate.
  Evidence for the pathway: by sequence model

Sub-pathway: beta-alanine from L-aspartate
Step 1 of 1: Aspartate 1-decarboxylase, gene panD (Teth514_0425), UniProt B0K363, EC 4.1.1.11
  L-aspartate + H(+) = beta-alanine + CO2 [RHEA:19497]
  Cofactors: pyruvate
  Location: Cytoplasm
  Function: Catalyzes the pyruvoyl-dependent decarboxylation of aspartate to produce beta-alanine.
  Evidence for the pathway: by sequence model

Sub-pathway: (R)-pantothenate from (R)-pantoate and beta-alanine
Step 1 of 1: Pantothenate synthetase, gene panC (Teth514_0426), UniProt B0K364, EC 6.3.2.1
  (R)-pantoate + beta-alanine + ATP = (R)-pantothenate + AMP + diphosphate + H(+) [RHEA:10912]
  Location: Cytoplasm
  Evidence for the pathway: by sequence model
